Organism: Salmonella typhi

Sub-pathway: D-xylulose 5-phosphate from L-ascorbate
Step 1 of 4: Probable L-ascorbate-6-phosphate lactonase UlaG, gene ulaG (STY4738), UniProt Q8XG87, EC 3.1.1.-
  L-ascorbate 6-phosphate + H2O = 3-dehydro-L-gulonate 6-phosphate [RHEA:28803]
  Cofactors: a divalent metal cation
  Location: Cytoplasm
  Function: Probably catalyzes the hydrolysis of L-ascorbate-6-P into 3-keto-L-gulonate-6-P. Is essential for L-ascorbate utilization under anaerobic conditions.
  Evidence for the pathway: by sequence model
Step 2 of 4: 3-keto-L-gulonate-6-phosphate decarboxylase UlaD, gene ulaD (STY4742), UniProt Q8Z169, EC 4.1.1.85
  3-dehydro-L-gulonate 6-phosphate + H(+) = L-xylulose 5-phosphate + CO2 [RHEA:14353]
  Cofactors: Mg(2+)
  Evidence for the pathway: by sequence model
Step 3 of 4: L-ribulose-5-phosphate 3-epimerase UlaE, gene ulaE (STY4743), UniProt Q8Z168, EC 5.1.3.22
  L-ribulose 5-phosphate = L-xylulose 5-phosphate [RHEA:18497]
  Function: Catalyzes the isomerization of L-xylulose-5-phosphate to L-ribulose-5-phosphate. Is involved in the anaerobic L-ascorbate utilization.
  Evidence for the pathway: by sequence model
Step 4 of 4: L-ribulose-5-phosphate 4-epimerase UlaF, gene ulaF (STY4744), UniProt Q8Z167, EC 5.1.3.4
  L-ribulose 5-phosphate = D-xylulose 5-phosphate [RHEA:22368]
  Cofactors: Zn(2+)
  Evidence for the pathway: by sequence model

Pathway: L-ascorbate degradation (cofactor degradation) in Salmonella typhi.
